OptFlux repository model iJK849: cysteine biosynthesis
Organism: an organism that the file does not name
1 reaction.

1. serine O-acetyltransferase (SATase)
   ser + acca -> acetser + CoA  (cytosol)